Pathway figure: Transcriptomic Analysis of Resistant and Susceptible Responses in a New Model Root-Knot Nematode Infection System Using Solanum torvum and Meloidogyne arenaria
Paper: Transcriptomic Analysis of Resistant and Susceptible Responses in a New Model Root-Knot Nematode Infection System Using Solanum torvum and Meloidogyne arenaria. Kazuki Sato, et al. Front Plant Sci. 2021;12:680151. PMC8194700, F6

Caption: Infection with A2-O induced the expression of lignin biosynthetic genes. (A) Overview of the lignin biosynthesis pathway. PAL, phenylalanine ammonia-lyase; C4H, cinnamate 4-hydroxylase; 4CL, 4-coumaroyl-CoA ligase; HCT, p-hydroxycinnamoyl-CoA:shikimate p-hydroxycinnamoyl transferase; C3H, p-coumarate 3-hydroxylase; CCoAOMT, caffeoyl-CoA O-methyltransferase; CCR, cinnamoyl-CoA reductase; F5H, ferulate 5-hydroxylase; COMT, caffeic acid O-methyltransferase; CAD, cinnamyl alcohol dehydrogenase. (B) Expression patterns of genes involved in the lignin biosynthetic pathway whose expression was significantly up-regulated by infection with A2-J or A2-O (logFC ≥ 1, FDR ≤ 0.01). LogFC values of the genes compared to mock treatment at 1, 2, and 3 DPI are shown. The heatmap uses gray to indicate values with no statistically significant differences at | logFC| ≥ 1 and FDR ≤ 0.01.
